Cytochrome P450 3A4 (gene CYP3A4, UniProt P08684, HMDBP01018, locus 7q21.1); also called Albendazole monooxygenase, Albendazole sulfoxidase, CYPIIIA3, CYPIIIA4, Cytochrome P450 3A3, Cytochrome P450 HLp, Cytochrome P450 NF-25, Cytochrome P450-PCN1, Nifedipine oxidase, Quinine 3-monooxygenase, Taurochenodeoxycholate 6-alpha-hydroxylase, 1,8-cineole 2-exo-monooxygenase

Organism: Homo sapiens
EC: 1.14.14.1, 1.14.14.56, 1.14.14.73, 1.14.14.55
Location: Endoplasmic reticulum membrane; Single-pass membrane protein; Single-pass membrane protein; Microsome membrane
General function: Involved in monooxygenase activity
Specific function: Cytochromes P450 are a group of heme-thiolate monooxygenases. In liver microsomes, this enzyme is involved in an NADPH-dependent electron transport pathway. It performs a variety of oxidation reactions (e.g. caffeine 8-oxidation, omeprazole sulphoxidation, midazolam 1'-hydroxylation and midazolam 4-hydroxylation) of structurally unrelated compounds, including steroids, fatty acids, and xenobiotics. Acts as a 1,8-cineole 2-exo-monooxygenase. The enzyme also hydroxylates etoposide.
Domains: p450 (PF00067)

Reactions
Eucalyptol + NADPH+Oxygen = 2-exo-hydroxy-1,8-cineole + NADP+Water (experimental data)

Associated metabolites
Heme; NADP; NADPH; Finasteride; Amlodipine; Omeprazole; Atorvastatin; Escitalopram; Medroxyprogesterone; Valdecoxib; Simvastatin; Loratadine; Quetiapine; Ondansetron; Testosterone (PMID 19934256, 12401364); Fexofenadine; Rabeprazole; Diphenhydramine; Aripiprazole (PMID 19934256); Pantoprazole; Zolpidem; Chlorpheniramine; Loperamide; Donepezil; Clopidogrel; Androstenedione; Formic acid; Estrone; Estradiol (PMID 19934256, 12865317); Linoleic acid; Arachidonic acid; Parathion; Oxygen; Formaldehyde; Caffeine (PMID 19515014, 19934256); all-trans-Retinoic acid; Paraxanthine; Valproic acid; Water; 5,6-Epoxy-8,11,14-eicosatrienoic acid; 8,9-Epoxyeicosatrienoic acid; Testosterone sulfate; Hydrogen sulfide; 19-Hydroxyandrost-4-ene-3,17-dione; 7a-Hydroxytestosterone; 19-Oxotestosterone; 6-Hydroxymelatonin; 15(S)-HPETE; 14,15-Epoxy-5,8,11-eicosatrienoic acid; 11,12-Epoxyeicosatrienoic acid; 16(R)-HETE; 11,12,15-THETA; 11H-14,15-EETA; 11,14,15-THETA; 9,10-Epoxyoctadecenoic acid; 12,13-EpOME; Codeine (PMID 6138234, 19934256); Citalopram; 15H-11,12-EETA; 19-Oxoandrost-4-ene-3,17-dione; 19-Hydroxytestosterone; 19(S)-HETE; Taurohyocholate; 3-Hydroxyquinine; Ketoconazole; 13-HETE; 17-HETE; Ergocalciferol (PMID 20511052); Vitamin D3 (PMID 20619365, 15353333); Fluvoxamine (PMID 8968657, 16910628, 19934256); Flunisolide; Nicotine (PMID 19934256); Cevimeline (PMID 11725960, 12608011); Bortezomib (PMID 19515014, 19934256); Tramadol (PMID 19934256); Fluconazole (PMID 16141567, 8801056, 15969931, 19934256); Erythromycin (PMID 19934256, 10490933); Dofetilide (PMID 19934256); Azithromycin (PMID 19934256); 7-Hydroxyticlopidine (PMID 19515014, 19934256); N-Desmethylcitalopram (PMID 11532381, 10774624, 19515014, 9890159, 19934256); N-Desmethyleletriptan (PMID 19515014, 19934256); Nelfinavir (PMID 19515014, 19934256); Indinavir (PMID 19515014, 19934256, 10490933); Lovastatin (PMID 17178259, 11523064, 19515014, 19934256); Temazepam (PMID 10359672, 19934256); Reboxetine (PMID 19934256); 12-Hydroxynevirapine (PMID 19515014, 19934256); Oxiconazole (PMID 17998298); Alclometasone (PMID 12167569, 18332045); Ranolazine; Ziprasidone (PMID 10771452, 19934256, 11950784); Cabergoline (PMID 18691132); 3',4'-Dihydrodiol (PMID 19934256); Doxycycline (PMID 19934256, 10716067); Diethylstilbestrol (PMID 21553654); Sulfanilamide (PMID 19934256); Ropinirole (PMID 18691132, 19934256); Isradipine (PMID 19934256); Theophylline (PMID 19934256); Argatroban (PMID 19934256); Disopyramide (PMID 10901704, 19934256, 11407536); Lidocaine (PMID 19934256, 10901707); Clemastine (PMID 19934256); Atomoxetine (PMID 19934256); Etonogestrel (PMID 19934256); Morphine (PMID 19934256); Ropivacaine (PMID 19934256); Bupivacaine (PMID 10725304, 19934256); Flucloxacillin (PMID 19934256); Bexarotene (PMID 19934256); Vindesine (PMID 19934256, 10490933); Pentobarbital; 4-ene-Valproic acid (PMID 19934256); Gefitinib (PMID 19934256); Dihydroergotamine (PMID 19934256); Fluorometholone (PMID 12167569); Ipratropium bromide (PMID 15350163); Methadone (PMID 19515014, 19934256, 15371986); Pimecrolimus (PMID 16467136); 5-Hydroxyomeprazole (PMID 16093273, 19515014, 8423765, 19934256, 15626586); Pyrazinamide (PMID 19934256); Terfenadine (PMID 10681383, 19934256, 9485522, 8610817); Diltiazem (PMID 19934256, 12124305); Alfuzosin (PMID 15555475); Trimethadione (PMID 19934256, 14651673, 9879636); Clobazam (PMID 19934256); Methylergonovine (PMID 12583687); Chlorzoxazone (PMID 19934256); Aminoglutethimide (PMID 6765487); Mefloquine (PMID 19934256); Sulfadiazine (PMID 19934256); Vinorelbine (PMID 19934256); Grepafloxacin (PMID 18040809, 15139788); Levonorgestrel (PMID 19934256); Mirtazapine (PMID 11607047, 19934256, 10997935); Palonosetron (PMID 15378559, 15102873); Mexiletine (PMID 19934256); Nimodipine (PMID 19934256); Progesterone (PMID 19934256); Sorafenib (PMID 20706860, 19733976, 21350850); Griseofulvin (PMID 18505790); Nisoldipine (PMID 19934256); Alpha-hydroxyalprazolam (PMID 19515014, 19934256, 12124305); Promazine 5-sulfoxide (PMID 19515014, 19934256); Famciclovir (PMID 19934256); Prochlorperazine (PMID 19934256); Trimethoprim (PMID 19934256); Betamethasone (PMID 19934256); Teniposide (PMID 19934256); Chloramphenicol (PMID 19934256); Hydroxylansoprazole (PMID 19515014, 19934256); Meperidine (PMID 19934256, 15319333); Quinine (PMID 8968357, 19934256, 10490933); Tetrahydrocannabinol (PMID 19515014); Montelukast (PMID 19515014); Chlordiazepoxide (PMID 19934256); Chlorpromazine (PMID 11996015, 19934256); Raloxifene (PMID 19934256); Hydroxycelecoxib (PMID 19515014, 19934256); Dicloxacillin (PMID 18505790); Buspirone (PMID 15640381, 19934256); Zidovudine (PMID 19934256); Darifenacin (PMID 16584282); Oxycodone (PMID 15039299); Flutamide (PMID 19934256); Cimetidine (PMID 19934256); Haloperidol (PMID 19515014, 19934256, 12584149); Ritonavir (PMID 19515014, 19934256); Albendazole (PMID 19934256); Caspofungin (PMID 19934256); Lercanidipine (PMID 19934256); Erlotinib (PMID 19733976, 16166415, 17575239, 16609030); 4-Hydroxycyclophosphamide (PMID 19515014, 12136253, 19934256); Ciprofloxacin (PMID 19934256); Toremifene (PMID 16503765, 9871429, 19934256); Nortriptyline (PMID 18359012, 19515014, 19934256, 10354960); Vincristine (PMID 19934256); Pyridostigmine (PMID 19934256); Adinazolam (PMID 9600717, 19934256); Zafirlukast (PMID 19515014, 19934256); Methoxsalen (PMID 19934256); Bosentan (PMID 12603176, 15568889, 19515014, 19934256); Carbamazepine (PMID 18537577, 8806399, 14651727, 19934256); Cephalexin (PMID 19934256); Vinblastine (PMID 19934256, 10490933); Voriconazole (PMID 19515014, 19934256); Enalapril (PMID 19934256); 4'-Hydroxydiclofenac (PMID 19515014, 19934256); Fluticasone propionate (PMID 16565171, 20707410); Lisuride (PMID 18691132, 19934256); Ethosuximide (PMID 19934256); Thiopental (PMID 19934256); Cisapride (PMID 19934256, 11717173); Nafcillin (PMID 18505790, 17896903, 12814453); Chloroquine (PMID 19934256); Bisoprolol (PMID 9523980, 9763205, 19934256); Rifabutin (PMID 19934256, 10490933); Paramethadione (PMID 14651673, 9879636); N-desmethylimatinib (PMID 19515014, 19934256); Nicardipine (PMID 19934256); Efavirenz (PMID 19934256); Clorazepate (PMID 10668858, 11251565); Prednisone (PMID 19934256); Clofibrate (PMID 19934256); Astemizole (PMID 10597902, 11259984, 12662125, 15133245, 15684493, 10592235, 19934256); Mebendazole (PMID 19934256); Propoxyphene (PMID 19934256); Trazodone (PMID 9616194, 15978881, 19934256); O-Desmethylverapamil (D-702) (PMID 19515014, 19934256, 10490933); Aprepitant (PMID 19934256, 15304427); Galantamine (PMID 19934256); N-Desmethyltamoxifen (PMID 19515014, 15159443, 19934256, 12124305); E-3179 (PMID 10678291, 16029066, 19515014, 19934256); S-6-Hydroxywarfarin (PMID 19515014, 19934256); Midazolam (PMID 20203109, 9890159, 19934256, 15544435, 12124305, 12433827, 12065442); Flurazepam (PMID 1971572, 18936109); Daunorubicin (PMID 19934256); Ergotamine (PMID 19934256); Eplerenone (PMID 19934256); Amprenavir (PMID 19515014, 19934256); Methazolamide (PMID 19934256); Delavirdine (PMID 19515014, 19934256, 9765359); Tamsulosin (PMID 19934256); Sufentanil (PMID 19934256); Norethindrone (PMID 19934256); Azatadine (PMID 19934256); Imiquimod (PMID 19934256); Trimipramine (PMID 19934256); Nateglinide (PMID 19515014, 19934256); Esomeprazole; Pentamidine (PMID 19934256); Cortisol (PMID 19934256, 10490933); Hydroxyzileuton (PMID 19515014, 8654206); Modafinil (PMID 12537513, 19934256); Carbinoxamine (PMID 19934256); Epinastine (PMID 19934256); Tranylcypromine (PMID 19934256); Dolasetron (PMID 8723743); 2-Oxoclopidogrel (PMID 19515014, 12925453, 14522569, 14707025, 15604326, 15679472, 19934256, 12485953); Tetracycline (PMID 19934256); Irinotecan (PMID 19852077, 19934256, 9726089); Methimazole (PMID 19934256); Olopatadine (PMID 19934256); Hydrocortamate (PMID 12167569); Etoposide (PMID 19934256, 9732391); Oxcarbazepine (PMID 19934256); Roxithromycin (PMID 19934256); Phenelzine (PMID 19934256); Primidone (PMID 19934256); Alfentanil (PMID 19934256, 15557344); Indapamide (PMID 19074530); Phenylbutazone (PMID 19934256); Fentanyl (PMID 19934256, 10490933); Meloxicam (PMID 9493314, 10381752, 19934256); 4-Hydroxypropofol (PMID 19934256); Acetazolamide (PMID 19934256); Tadalafil (PMID 19934256); Disulfiram (PMID 19934256); Mifepristone (PMID 19934256); Oxazepam (PMID 19934256); 5-O-Desmethyldonepezil (PMID 19515014, 19934256); Clofazimine (PMID 19934256); Perphenazine (PMID 19934256); Temozolomide (PMID 19934256); Chlorphenesin (PMID 17035600, 17692354); Terbinafine (PMID 19515014, 19934256); Prednisolone (PMID 19934256); Vardenafil (PMID 19934256); Tacrolimus (PMID 19934256, 10490933); Benzphetamine (PMID 8486332); Dorzolamide (PMID 19934256); Conivaptan (PMID 17919259); Sirolimus (PMID 19934256, 10490933); Clomifene (PMID 19934256); Isosorbide Dinitrate (PMID 19934256); Granisetron (PMID 12943486, 16192915, 19934256); Triazolam (PMID 19934256, 12124305); Ethanol (PMID 19934256); Tiagabine (PMID 19934256); Cocaine (PMID 11205892, 19934256); Quinidine (PMID 10381752, 19934256, 10490933); Zonisamide (PMID 8341274, 20001433, 19557119, 9626925, 19934256); Paricalcitol; Tinidazole (PMID 19934256); Repaglinide (PMID 19515014, 19934256, 12919179); Metronidazole (PMID 19934256); Almotriptan (PMID 19934256, 12642466, 15762767); Cyclobenzaprine (PMID 8818577, 19934256); Phenoxybenzamine (PMID 19934256); Tipranavir (PMID 17712762, 18158073, 20103582, 20147896); Salmeterol (PMID 19934256); Zalcitabine (PMID 19934256); Phenprocoumon (PMID 19515014, 19934256); Fulvestrant (PMID 19934256); Felbamate (PMID 19934256); Isoniazid (PMID 19934256); Hydrocodone (PMID 14998425); Methylprednisolone (PMID 19934256); Zaleplon (PMID 19934256); Alosetron (PMID 19934256); Ezetimibe (PMID 15871634); Telithromycin (PMID 11601667, 12149046, 15598962, 15792396, 16199242, 19934256); 17a-Ethynylestradiol (PMID 15304426); Ramelteon (PMID 20478852); Cytarabine (PMID 19934256); Rivastigmine (PMID 19934256); Exemestane (PMID 19436613, 19934256); Doxorubicin (PMID 19934256, 19011599); Levobupivacaine (PMID 19934256); Letrozole (PMID 19934256); Tioconazole (PMID 19934256); Busulfan (PMID 19934256); Metyrapone (PMID 19934256); Cinacalcet (PMID 19566113, 16368445); Glyburide (PMID 19515014, 19934256); Guanfacine (PMID 9396389, 6751332); Isosorbide Mononitrate (PMID 19934256); Felodipine (PMID 19934256, 12433827); Methoxyflurane (PMID 19934256); SR 49498 (PMID 19934256); Topotecan (PMID 19934256); Probenecid (PMID 19934256); N-Dealkylated tolterodine (PMID 19515014, 19934256, 9531513); Selegiline (PMID 17495414); Fenofibrate (PMID 19934256); Rifampin (PMID 17639026, 19934256); Nitrendipine (PMID 19934256); Praziquantel (PMID 19934256); Norfloxacin (PMID 19934256); Oxybutynin (PMID 9825837, 19934256); Glipizide (PMID 19934256); Clonazepam (PMID 19934256); Mequitazine (PMID 19934256); Atazanavir (PMID 16176117, 15585441, 19515014); Perhexiline (PMID 19934256); Orlistat (PMID 20599501); Pilocarpine (PMID 19934256); Primaquine (PMID 19934256); Dimethyl sulfoxide (PMID 19934256); 6-Hydroxyfluvastatin (PMID 10064574, 19663817, 11368292, 19515014, 19934256); Rosuvastatin (PMID 19934256); Pimozide (PMID 19934256); Quinacrine (PMID 19934256); Sibutramine (PMID 18671470, 19934256); Miconazole (PMID 15969931, 19934256); Nifedipine (PMID 20203109, 15634941, 9890159, 19934256, 12433827); Dutasteride (PMID 19934256); Econazole (PMID 19934256); Bicalutamide (PMID 15509184); Proguanil (PMID 19934256); Pioglitazone (PMID 16867170, 12642470, 12463723, 19515014, 19934256); 8-Hydroxycarvedilol (PMID 19515014, 19934256); Sulfinpyrazone (PMID 19515014, 19934256); Nefazodone (PMID 9098663, 14709940, 19934256, 10445380); Desipramine (PMID 19934256); Trifluoroacetic acid (PMID 19442086, 19934256); Cilostazol (PMID 10702888); Itraconazole (PMID 16141567, 15969931, 19934256); Arsenic trioxide (PMID 19934256); Guanethidine (PMID 19934256); Orphenadrine (PMID 8678911); Podofilox (PMID 19934256); 3-Dechloroethylifosfamide (PMID 16702183, 15919850, 19515014, 10348794, 12136253, 19934256); Propafenone (PMID 19934256); Naloxone (PMID 19934256); Domperidone (PMID 20082577, 19934256, 15801545); Pergolide (PMID 18691132, 19934256); Clindamycin (PMID 19934256); Oxymorphone (PMID 20642550, 20590587, 16678548, 15703368); Brinzolamide (PMID 19934256); Estramustine (PMID 19934256); Zopiclone (PMID 19515014, 19934256, 15039299); Bromocriptine (PMID 16566594, 18691132, 17573349, 19934256); Rifapentine (PMID 19934256); Mitoxantrone (PMID 19934256); Lomustine (PMID 19934256); Clarithromycin (PMID 19909895, 18486039, 19934256, 12124305); Estazolam (PMID 19934256); Anastrozole (PMID 19934256); Halofantrine (PMID 19934256); Dantrolene (PMID 19934256); Rifaximin (PMID 19934256); Budesonide (PMID 19934256, 7720517); Levomethadyl Acetate (PMID 19934256, 11504799); Paclitaxel (PMID 19934256); Saquinavir (PMID 19515014, 19934256, 10490933); Dexamethasone (PMID 19934256, 10490933); Sevoflurane (PMID 19934256); Gemfibrozil (PMID 19934256); Clomipramine (PMID 19934256); Trimeprazine (PMID 19934256); Docetaxel (PMID 19934256); Ergonovine (PMID 19934256, 12583687); Dasatinib (PMID 19733976, 18556438); Retapamulin; Aliskiren (PMID 18611061); Lapatinib (PMID 18803986, 19733976, 20624855); Sitagliptin (PMID 20590741); Posaconazole (PMID 18190324, 20181649, 17516880); Darunavir (PMID 19323590, 19209258); Paliperidone (PMID 18708991); Sunitinib; Hydralazine (PMID 19934256); Rolitetracycline (PMID 19934256); Fosamprenavir (PMID 16485915, 19934256); Fosphenytoin (PMID 18473749); Josamycin (PMID 19934256); Cefradine (PMID 18505790); Tasosartan (PMID 19934256); 3'-Hydroxyhexobarbital (PMID 19934256); Troleandomycin (PMID 19934256); Quinupristin (PMID 10511396, 15005638, 11130220); Cortisone acetate (PMID 19934256, 10490933); Paramethasone (PMID 19934256, 10490933); Yohimbine (PMID 19934256); Bezafibrate (PMID 19934256); Colchicine (PMID 19934256); Digitoxin (PMID 19934256); Tiotropium (PMID 19934256); Ciclesonide (PMID 19934256); Pranlukast (PMID 19122337); Acenocoumarol (PMID 16372822, 19843835); N-Desmethylaminopyrine (PMID 19515014, 19934256); Allylestrenol (PMID 19934256); 3-Hydroxymethylantipyrine (PMID 19515014, 19934256); Ethylmorphine (PMID 19934256); Flunitrazepam (PMID 19934256); Bromazepam (PMID 19934256); Clotiazepam (PMID 19934256); Ketazolam (PMID 19515014, 19934256); Prazepam (PMID 19934256); Quazepam (PMID 19934256); Everolimus (PMID 19934256); Nitrazepam (PMID 19934256); Lopinavir (PMID 19515014, 19934256); Deferasirox (PMID 19940232); Pipotiazine (PMID 20615392); 6-Hydroxymethyletoricoxib (PMID 18840026, 19515014, 19934256); Rutin (PMID 19934256); Dalfopristin (PMID 10511396, 10651391, 15005638, 11130220); Niacinamide (PMID 19934256); Thiotepa (PMID 19934256); Bifonazole (PMID 19934256); 3-O-beta-D-Galactopyranosyl-L-arabinose (PMID 19934256); Maraviroc (PMID 19704163, 18333864, 21080015); Ixabepilone (PMID 18451235); Nilotinib (PMID 20702754, 20810928, 20110053, 19108785); Permethrin (PMID 19934256); Indacaterol; Trabectedin (PMID 19515014, 19934256); Rotigotine (PMID 18691132); Telaprevir (PMID 22180548); Sertindole (PMID 19934256); Mianserin (PMID 12143142, 19934256); Rimonabant (PMID 19443932, 21497918); Udenafil (PMID 15801542, 18308836); Sitaxentan (PMID 20078609, 12065350); Temsirolimus; Saxagliptin (PMID 21651615, 21332626, 20690781); Vilazodone; Artemether (PMID 19934256); Desvenlafaxine; Fesoterodine (PMID 19000553, 21545485, 19347334, 19761716); Lumefantrine; Methyltestosterone (PMID 19934256); Nilvadipine (PMID 19934256); Fospropofol (PMID 12234619); Fosaprepitant (PMID 18983233, 15304427); Cabazitaxel; Tofisopam (PMID 16711396); Ticagrelor (PMID 20551239); Ivacaftor; Taurochenodesoxycholic acid; Lithocholic acid; Hyodeoxycholic acid; albendazole S-oxide; Eucalyptol; Bile acid; S-Oxide

Pathways
Acetaminophen Metabolism Pathway (SMP00640); Artemether Metabolism Pathway (SMP00651); Bile secretion (map04976); Caffeine Metabolism (SMP00028); Carbamazepine Metabolism Pathway (SMP00634); Celecoxib Action Pathway (SMP00096); Celecoxib Metabolism Pathway (SMP00644); Chemical carcinogenesis - DNA adducts (map05204); Clomipramine Metabolism Pathway (SMP00639); Clopidogrel Action Pathway (SMP00260); Clopidogrel Metabolism Pathway (SMP00610); Codeine Action Pathway (SMP00405); Codeine Metabolism Pathway (SMP00621); Cyclophosphamide Action Pathway (SMP00447); Cyclophosphamide Metabolism Pathway (SMP00604); Doxepin Metabolism Pathway (SMP00641); Drug metabolism - cytochrome P450 (map00982); Drug metabolism - other enzymes (map00983); Etoposide Action Pathway (SMP00442); Etoposide Metabolism Pathway (SMP00601); Felbamate Metabolism Pathway (SMP00633); Fluoxetine Action Pathway (SMP00426); Fluoxetine Metabolism Pathway (SMP00646); Ibuprofen Action Pathway (SMP00086); Ibuprofen Metabolism Pathway (SMP00590); Ifosfamide Action Pathway (SMP00448); Ifosfamide Metabolism Pathway (SMP00605); Imipramine Action Pathway (SMP00422); Imipramine Metabolism Pathway (SMP00625); Irinotecan Action Pathway (SMP00433); Irinotecan Metabolism Pathway (SMP00600); Lidocaine (Antiarrhythmic) Action Pathway (SMP00328); Lidocaine (Local Anaesthetic) Action Pathway (SMP00398); Lidocaine (Local Anaesthetic) Metabolism Pathway (SMP00620); Linoleic acid metabolism (map00591); Metabolism of xenobiotics by cytochrome P450 (map00980); Methadone Action Pathway (SMP00408); Methadone Metabolism Pathway (SMP00624); Mycophenolic Acid Metabolism Pathway (SMP00652); Nevirapine Metabolism Pathway (SMP00642); Phenytoin (Antiarrhythmic) Action Pathway (SMP00327); Prednisone Action Pathway (SMP00440); Prednisone Metabolism Pathway (SMP00631); Retinol metabolism (map00830); Retinol Metabolism (SMP00074); Sorafenib Metabolism Pathway (SMP00648); Steroid hormone biosynthesis (map00140); Tamoxifen Action Pathway (SMP00471); Tamoxifen Metabolism Pathway (SMP00606); Teniposide Action Pathway (SMP00443); Teniposide Metabolism Pathway (SMP00602); Tramadol Metabolism Pathway (SMP00637); Venlafaxine Metabolism Pathway (SMP00636); Vinblastine Action Pathway (SMP00436); Vinorelbine Action Pathway (SMP00439); Vitamin A Deficiency (SMP00336)

Gene Ontology
Biological process: xenobiotic metabolic process; androgen metabolic process; oxidative demethylation; vitamin D metabolic process; exogenous drug catabolic process; heterocycle metabolic process; monoterpenoid metabolic process; steroid catabolic process; alkaloid catabolic process
Cellular component: integral to membrane; endoplasmic reticulum membrane; cell surface
Function: ion binding; cation binding; metal ion binding; binding; catalytic activity; transition metal ion binding; oxidoreductase activity; electron carrier activity; iron ion binding; monooxygenase activity; heme binding; oxidoreductase activity, acting on paired donors, with incorporation or reduction of molecular oxygen, reduced flavin or flavoprotein as one donor, and incorporation of one atom of oxygen
Molecular function: electron carrier activity; oxygen binding; iron ion binding; steroid binding; heme binding; vitamin D 24-hydroxylase activity; caffeine oxidase activity; oxidoreductase activity, acting on paired donors, with incorporation or reduction of molecular oxygen, reduced flavin or flavoprotein as one donor, and incorporation of one atom of oxygen; vitamin D3 25-hydroxylase activity; albendazole monooxygenase activity; quinine 3-monooxygenase activity; taurochenodeoxycholate 6alpha-hydroxylase activity; testosterone 6-beta-hydroxylase activity
Process: metabolic process; oxidation reduction

References
PMID 19103148, PMID 3460094, PMID 3267210, PMID 3464943, PMID 2563251, PMID 2463251, PMID 10322772, PMID 11266076, PMID 11181494, PMID 3243766, PMID 3898085, PMID 9088578, PMID 9456308, PMID 15258162, PMID 15256616, PMID 10668853, PMID 11714865, PMID 11470997, PMID 11875366, PMID 15469410